Automatic matches of the figure's words to Homo sapiens gene names (unchecked): WNT1, WNT2, WNT2B, WNT3, WNT3A, WNT4, WNT6, WNT7A, WNT7B, WNT8A, WNT8B, WNT9A, WNT9B, WNT10A, WNT10B, WNT11, WNT16, WNT5A, WNT5B, RPSA, LRP1, PTPRA, MVP, FZD1, FZD10, FZD2, FZD3, FZD4, FZD5, FZD6, FZD7, FZD8, FZD9, GSK3A, GSK3B, CSNK1A1, AXIN1, AXIN2, APC, PROC, CTNNB1, HNF4A

Caption: Wnt/β-catenin signaling pathway and target of food-medicine plants active components
Paper: The Therapeutic Effects of Active Components from Food-Medicine Plants on Liver Fibrosis. Caiyun Sun, et al. J Inflamm Res. 2026;19(NA). PMC12998673, F4
Pathway figure: Therapeutic Effects of Active Components from Food-Medicine Plants on Liver Fibrosis
